A lipid-related gene of Saccharomyces cerevisiae S288c (LIPID MAPS Proteome Database).

Function: Stimulates the exchange of RHO1 GDP-bound form into GTP- bound form.
Similarity: Contains 1 CNH domain. {ECO:0000255 PROSITE- ProRule:PRU00795}.
Similarity: Contains 1 DH (DBL-homology) domain
Similarity: Contains 1 DH (DBL-homology) domain. {ECO:0000255 PROSITE-ProRule:PRU00062}.
Reactome pathways: G alpha (12/13) signalling events; GPCR downstream signaling; Rho GTPase cycle; Signaling by GPCR; Signaling by Rho GTPases; Signal Transduction
GO function: phosphatidylinositol-4,5-bisphosphate binding (IDA); Rho guanyl-nucleotide exchange factor activity (IDA); signal transducer activity (IGI); small GTPase regulator activity (IEA)
GO process: activation of Rho GTPase activity (IDA); establishment of cell polarity (IMP); negative regulation of cAMP-mediated signaling (IMP); positive regulation of endocytosis (IMP); regulation of fungal-type cell wall organization (IGI); small GTPase mediated signal transduction (IPI)
GO component: cellular bud tip (IDA); incipient cellular bud site (IDA); mating projection tip (IDA)
Domains: Citron; DEP domain; Dbl homology (DH) domain; Winged helix-turn-helix DNA-binding domain

The entry described above is ROM2, Rom2p (Saccharomyces cerevisiae S288c).